Relations between molecules in a Homo sapiens pathway from PathBank.
These relations were computed from reaction records, so a cited paper may support only one of the underlying steps.

- ARG1 catalyses a step that precedes the step catalysed by SLC25A15 [PMID 1008818, 2241902, 2515788, 7649538, 10369256, 12807890 and 3 more].
- ASL catalyses a step that precedes the step catalysed by ARG1 [PMID 1008818, 2241902, 2263616, 2515788, 3463959, 6784763 and 5 more].
- ASS1 catalyses a step that precedes the step catalysed by ASL [PMID 518841, 2263616, 6766737, 6784763, 9256435, 17496144 and 3 more].
- CPS1 catalyses a step that precedes the step catalysed by OTC [PMID 893420, 3782067, 6249820, 6372096, 7248316, 10347186 and 3 more].
- GLS2 catalyses a step that precedes the step catalysed by CPS1 [PMID 3214421, 6249820, 10620514, 11015561]; GLUD1 [PMID 429360, 3214421, 10620514, 11015561, 11903050, 12054821]; GOT2 [PMID 3214421, 4052435, 10620514, 11015561, 26902786, 31422819]; GPT2 [PMID 11863375, 17267261]; GPT [PMID 1931970, 17267261].
- GLUD1 catalyses a step that precedes the step catalysed by CPS1, GPT, GPT2; GOT2 [PMID 429360, 4052435, 11903050, 12054821, 26902786, 31422819].
- GOT2 catalyses a step that precedes the step catalysed by ASS1; GLUD1 [PMID 429360, 4052435, 11903050, 12054821, 26902786, 31422819]; GPT2 [PMID 4052435, 11863375, 17442055, 19360321, 21998747, 26902786 and 1 more]; GPT [PMID 1931970, 17442055, 21998747]; SLC25A12 [PMID 754189, 1973834, 3346220, 4052435, 6930651, 10369257 and 14 more].
- GPT catalyses a step that precedes the step catalysed by GLUD1; GOT2 [PMID 1931970, 17442055, 21998747]; SLC1A4 [PMID 11863375, 14530974].
- GPT2 catalyses a step that precedes the step catalysed by GLUD1; GOT2 [PMID 4052435, 11863375, 17442055, 19360321, 21998747, 26902786 and 1 more]; SLC1A4 [PMID 11863375, 14530974].
- OTC catalyses a step that precedes the step catalysed by SLC25A15 [PMID 6372096, 10369256, 11237854, 12538786, 12807890, 12948741 and 1 more].
- SLC1A4 catalyses a step that precedes the step catalysed by GLS2; GPT2 [PMID 11824937, 11863375, 14502423, 14530974]; GPT [PMID 1931970, 11824937, 11863375, 14502423, 14530974].
- SLC25A12 catalyses a step that precedes the step catalysed by GLUD1; GOT2 [PMID 754189, 1973834, 3346220, 4052435, 6930651, 10369257 and 11 more]; GPT, GPT2 [PMID 11863375, 14598172].
- SLC25A15 catalyses a step that precedes the step catalysed by ASS1 [PMID 518841, 10369256, 12807890, 12948741, 17496144, 18263583 and 2 more]; OTC [PMID 6372096, 10369256, 11237854, 12538786, 12807890, 12948741 and 1 more].
- water is consumed under control of CPS1, GLS2, GLUD1.
- Each of ATP, ammonia, carbon dioxide is consumed under control of CPS1.
- (N(omega)-L-arginino)succinic acid is consumed under control of ASL.
- Each of L-ornithine, carbamoyl phosphate is consumed under control of OTC.
- NAD(+) is consumed under control of GLUD1.
- L-glutamic acid is consumed under control of GLUD1, GOT2, GPT, GPT2.
- L-citrulline is consumed under control of ASS1.
- L-arginine is consumed under control of ARG1.
- L-alanine is consumed under control of GPT, GPT2 [PMID 11863375].
- L-aspartic acid is consumed under control of ASS1, GOT2.
- L-glutamine is consumed under control of GLS2.
- oxaloacetic acid is consumed under control of GOT2.
- 2-oxoglutaric acid is consumed under control of GOT2, GPT, GPT2.
- pyruvic acid is consumed under control of GPT, GPT2.
- water is used to produce 2-oxoglutaric acid, ADP, L-glutamic acid, NADH, ammonia, carbamoyl phosphate, phosphoric acid.
- Each of ATP, ammonia, carbon dioxide is used to produce ADP, carbamoyl phosphate, phosphoric acid.
- (N(omega)-L-arginino)succinic acid is used to produce L-arginine, fumaric acid.
- Each of L-ornithine, carbamoyl phosphate is used to produce L-citrulline.
- NAD(+) is used to produce 2-oxoglutaric acid, NADH, ammonia.
- L-glutamic acid is used to produce 2-oxoglutaric acid, L-alanine, L-aspartic acid, NADH, ammonia.
- L-citrulline is used to produce (N(omega)-L-arginino)succinic acid, adenosine 5'-monophosphate.
- L-arginine is used to produce L-ornithine, urea.
- L-alanine is used to produce L-glutamic acid, pyruvic acid.
- L-aspartic acid is used to produce (N(omega)-L-arginino)succinic acid, L-glutamic acid, adenosine 5'-monophosphate, oxaloacetic acid.
- L-glutamine is used to produce L-glutamic acid, ammonia.
- oxaloacetic acid is used to produce 2-oxoglutaric acid, L-aspartic acid.
- 2-oxoglutaric acid is used to produce L-glutamic acid, oxaloacetic acid, pyruvic acid.
- pyruvic acid is used to produce 2-oxoglutaric acid, L-alanine.
- ARG1 controls production of L-ornithine; urea [PMID 1008818, 2241902, 2515788, 7649538, 16141327].
- ASL controls production of L-arginine, fumaric acid.
- ASS1 controls production of (N(omega)-L-arginino)succinic acid, adenosine 5'-monophosphate.
- CPS1 controls production of ADP, carbamoyl phosphate, phosphoric acid.
- GLS2 controls production of L-glutamic acid; ammonia [PMID 17267261].
- GLUD1 controls production of 2-oxoglutaric acid, NADH, ammonia.
- GOT2 controls production of 2-oxoglutaric acid, L-aspartic acid, L-glutamic acid, oxaloacetic acid.
- Each of GPT, GPT2 controls production of 2-oxoglutaric acid, L-glutamic acid, pyruvic acid; L-alanine [PMID 11863375].
- OTC controls production of L-citrulline [PMID 6372096, 12538786].
- water reacts with ATP, L-glutamic acid, L-glutamine, NAD(+), ammonia; carbon dioxide [PMID 7011879, 7574487, 7672338, 10677517, 10938543, 11101628 and 10 more].
- ATP reacts with ammonia, carbon dioxide.
- L-ornithine reacts with carbamoyl phosphate.
- NAD(+) reacts with L-glutamic acid.
- L-glutamic acid reacts with oxaloacetic acid, pyruvic acid.
- ammonia reacts with carbon dioxide.
- L-citrulline reacts with L-aspartic acid.
- Each of L-alanine, L-aspartic acid reacts with 2-oxoglutaric acid.
- SLC1A4 controls transport of the chemical L-alanine [PMID 14502423, 14530974].
- SLC1A5 controls transport of the chemical L-glutamine [PMID 14530974].
- SLC25A12 controls transport of the chemical L-aspartic acid, L-glutamic acid.
- SLC25A15 controls transport of the chemical L-ornithine; L-citrulline [PMID 14598172].

Genes (14): ARG1, ASL, ASS1, CPS1, GLS2, GLUD1, GOT2, GPT, GPT2, OTC, SLC1A4, SLC1A5, SLC25A12, SLC25A15
Small molecules (23): (N(omega)-L-arginino)succinic acid; 2-oxoglutaric acid; ADP; ATP; L-alanine; L-arginine; L-aspartic acid; L-citrulline; L-glutamic acid; L-glutamine; L-ornithine; NAD(+); NADH; adenosine 5'-monophosphate; ammonia; carbamoyl phosphate; carbon dioxide; fumaric acid; oxaloacetic acid; phosphoric acid; pyruvic acid; urea; water

Pathway: Citrullinemia Type I